Peroxisomal fatty acid beta-oxidation multifunctional protein MFP2 (MFP2, UniProt Q9ZPI5)

Organism: Arabidopsis thaliana
EC: 4.2.1.17; 5.1.2.3; 5.3.3.8; 1.1.1.35

Reactions catalysed
3-Hydroxybutyryl-CoA + NAD => Acetoacetyl-CoA + Hydrogen Ion + NADH
(3S)-3-hydroxyacyl-CoA  + NAD => a 3-oxoacyl-CoA  + NADH + Hydrogen Ion

Function
Involved in peroxisomal fatty acid beta-oxidation during seed germination. Possesses enoyl-CoA hydratase activity against long chain substrates (C14-C18) and 3-hydroxyacyl-CoA dehydrogenase activity against chains of variable sizes (C6-C18) (PubMed:10521521, PubMed:16507084, PubMed:20463021). Possesses 3-hydroxy-3-phenylpropionyl-CoA dehydrogenase activity and is involved in the peroxisomal beta-oxidation pathway for the biosynthesis of benzoic acid (BA). Required for the accumulation in seeds of substituted hydroxybenzoylated choline esters, which are BA-containing secondary metabolites (PubMed:24254312).